Amino Acid Metabolism in Homo sapiens
Subsystem of Bordbar2011_TissueSpecific-Hepatocyte_MetabolicNetwork (BioModels MODEL1111070001), a genome-scale metabolic model of Homo sapiens. It holds 3 reactions and 5 genes.

1. pyrroline-5-carboxylate reductase (P5CRy)
   1-Pyrroline-5-carboxylate + 2 H+ + Nicotinamide adenine dinucleotide phosphate - reduced -> Nicotinamide adenine dinucleotide phosphate + L-Proline  (cytoplasm)
   Genes: NM_013328.2 or NM_023078.1

2. phosphoglycerate dehydrogenase (PGCDr)
   3-Phospho-D-glycerate + Nicotinamide adenine dinucleotide <-> 3-Phosphohydroxypyruvate + H+ + Nicotinamide adenine dinucleotide - reduced  (cytoplasm)
   Genes: NM_006623.2

3. proline oxidase (NAD), mitochondrial (PRO1xm), EC 1.5.1.2, 1.5.99.8
   Nicotinamide adenine dinucleotide + L-Proline -> 1-Pyrroline-5-carboxylate + 2 H+ + Nicotinamide adenine dinucleotide - reduced  (mitochondrion)
   Genes: NM_006907.2 or NM_153824.1

Genes: NM_013328.2, NM_023078.1, NM_006623.2, NM_006907.2, NM_153824.1